Organism: Clostridium novyi (strain NT)

Sub-pathway: D-glyceraldehyde 3-phosphate and beta-D-fructose 6-phosphate from D-ribose 5-phosphate and D-xylulose 5-phosphate (non-oxidative stage)
Step 2 of 3: Transaldolase, gene tal (NT01CX_0748), UniProt A0Q3L2, EC 2.2.1.2
  D-sedoheptulose 7-phosphate + D-glyceraldehyde 3-phosphate = D-erythrose 4-phosphate + beta-D-fructose 6-phosphate [RHEA:17053]
  Location: Cytoplasm
  Function: Transaldolase involved in the non-oxidative phase in the pentose phosphate pathway. Catalyzes the reversible conversion of sedoheptulose-7-phosphate and D-glyceraldehyde 3-phosphate into erythrose-4-phosphate and beta-D-fructose 6-phosphate. Transaldolase is important for the balance of metabolites in the pentose-phosphate pathway.
  Evidence for the pathway: by sequence model

Pathway: pentose phosphate pathway (carbohydrate degradation) in Clostridium novyi (strain NT).
